Reaction: 5'-deoxyadenosine (MNXM1103313) + 5-amino-5-(4-hydroxybenzyl)-6-(D-ribitylimino)-5,6-dihydrouracil (MNXM151350) + 2-iminoacetate (MNXM1984) + H(+) (MNXM1) + L-methionine (MNXM738804) = S-adenosyl-L-methionine (MNXM1363767) + 5-amino-6-(D-ribitylamino)uracil (MNXM1371813) + L-tyrosine (MNXM76)
Mass and charge balanced.
Compounds:
- 5'-deoxyadenosine (MNXM1103313; chebi:17319), C10H13N5O3, charge 0, SMILES C[C@H]1O[C@@H](N2C=NC3=C2N=CN=C3N)[C@H](O)[C@@H]1O
- 5-amino-5-(4-hydroxybenzyl)-6-(D-ribitylimino)-5,6-dihydrouracil (MNXM151350; chebi:85936), C16H22N4O7, charge 0, SMILES NC1(CC2=CC=C(O)C=C2)C(=O)NC(=O)N/C1=N/C[C@H](O)[C@H](O)[C@H](O)CO
- 2-iminoacetate (MNXM1984; chebi:77846), C2H3NO2, charge 0, SMILES [NH2+]=CC(=O)[O-]
- H(+) (MNXM1; mnx:PROTON), H, charge 1, SMILES [H+]
- L-methionine (MNXM738804; chebi:57844), C5H11NO2S, charge 0, SMILES CSCC[C@H]([NH3+])C(=O)[O-]
- S-adenosyl-L-methionine (MNXM1363767; chebi:59789), C15H23N6O5S, charge 1, SMILES C[S+](CC[C@H]([NH3+])C(=O)[O-])C[C@H]1O[C@@H](N2C=NC3=C2N=CN=C3N)[C@H](O)[C@@H]1O
- 5-amino-6-(D-ribitylamino)uracil (MNXM1371813; chebi:15934), C9H16N4O6, charge 0, SMILES NC1=C(NC[C@H](O)[C@H](O)[C@H](O)CO)NC(=O)NC1=O
- L-tyrosine (MNXM76; chebi:58315), C9H11NO3, charge 0, SMILES [NH3+][C@@H](CC1=CC=C(O)C=C1)C(=O)[O-]

The same reaction in each source database:
- KEGG: 5-Amino-6-(1-D-ribitylamino)uracil + L-Tyrosine + S-Adenosyl-L-methionine <=> 5-Amino-5-(4-hydroxybenzyl)-6-(D-ribitylimino)-5,6-dihydrouracil + Iminoglycine + L-Methionine + 5'-Deoxyadenosine
- MetaCyc: S-adenosyl-L-methionine + 5-amino-6-(D-ribitylamino)uracil + L-tyrosine => 5-amino-5-(4-hydroxybenzyl)-6-(D-ribitylimino)-5,6-dihydrouracil + 2-iminoacetate + 5'-deoxyadenosine + L-methionine + 2 H+
- Rhea: 5-amino-6-(D-ribitylamino)uracil + L-tyrosine + S-adenosyl-L-methionine = 5-amino-5-(4-hydroxybenzyl)-6-(D-ribitylimino)-5,6-dihydrouracil + 2-iminoacetate + 5'-deoxyadenosine + L-methionine + H(+)

Names: 5-amino-6-(D-ribitylamino)uracil:L-tyrosine 4-hydroxybenzyltransferase; 5-amino-6-(D-ribitylamino)uracil--L-tyrosine 4-hydroxyphenyl transferase
EC numbers: 2.5.1.147 (5-amino-6-(D-ribitylamino)uracil--L-tyrosine 4-hydroxyphenyl transferase)
Source identifiers: KEGG R12161, MetaCyc RXN-19229, Rhea 55200
MetaNetX MNXR198371
